A biochemical reaction

Equation
1-Pyrroline-4-hydroxy-2-carboxylate + H2O <=> 2,5-Dioxopentanoate + Ammonia

Compounds
  H2O (C00001, H2O)
  Ammonia (C00014, NH3)
  2,5-Dioxopentanoate (C00433, C5H6O4)
  1-Pyrroline-4-hydroxy-2-carboxylate (C04282, C5H7NO3)

Substrate-product pairs
  2,5-Dioxopentanoate / 1-Pyrroline-4-hydroxy-2-carboxylate (RC00679)

Pathways
  D-Amino acid metabolism (map00470)
  Metabolic pathways (map01100)

Modules
  Hydroxyproline degradation, trans-4-hydroxy-L-proline => 2-oxoglutarate (M00948)

Name of this reaction: 1-pyrroline-4-hydroxy-2-carboxylate aminohydrolase (decyclizing)
KEGG reaction R02280

Enzymes
  1-pyrroline-4-hydroxy-2-carboxylate deaminase (EC 3.5.4.22)

Orthologs
  1-pyrroline-4-hydroxy-2-carboxylate deaminase (lhpC, K21062)

Comment
  possibly two-step reaction (see R04446+R09253)

Cross-references
  RHEA: 10563
